One subsystem of iY75_1357, a genome-scale metabolic model of Escherichia coli str. K-12 substr. W3110: 2 reactions and 1 gene.

1. D Galactosamine 6 phosphate isomerase
   N Acetyl D galactosamine 6 phosphate + H2O => D Galactosamine 6 phosphate + Ammonium  (cytosol)
   Genes: Y7U_RS16275

2. N Acetyl D Galactosamine 6 phosphate isomerase, EC 5.3.1.-
   D Galactosamine 6 phosphate + H2O => Ammonium + D-Tagatose 6-phosphate  (cytosol)
   Genes: Y7U_RS16275

Subsystem: Alternate Carbon source